Pathway: S-adenosyl-L-methionine biosynthesis
Organism: Burkholderia orbicola (strain MC0-3)

Class: Amino-acid biosynthesis

Sub-pathway: S-adenosyl-L-methionine from L-methionine
Step 1 of 1: S-adenosylmethionine synthase, gene metK (Bcenmc03_3099), UniProt B1K0F2, EC 2.5.1.6
  L-methionine + ATP + H2O = S-adenosyl-L-methionine + phosphate + diphosphate [RHEA:21080]
  Cofactors: Mg(2+), K(+)
  Location: Cytoplasm
  Function: Catalyzes the formation of S-adenosylmethionine (AdoMet) from methionine and ATP. The overall synthetic reaction is composed of two sequential steps, AdoMet formation and the subsequent tripolyphosphate hydrolysis which occurs prior to release of AdoMet from the enzyme.
  Evidence for the pathway: by sequence model
